Ligand: RABEP1
Organism: Homo sapiens
Protein name: Rab GTPase-binding effector protein 1

Receptors in cell-cell communication lists:
1. KCNH1 (Voltage-gated delayed rectifier potassium channel KCNH1): listed by NicheNet v1; predicted
2. LSR (Lipolysis-stimulated lipoprotein receptor): listed by Qiao 2014
3. NTRK1 (High affinity nerve growth factor receptor): listed by NicheNet v1; predicted
4. PTPN14 (Tyrosine-protein phosphatase non-receptor type 14): listed by Qiao 2014
5. REEP1 (Receptor expression-enhancing protein 1): listed by Qiao 2014